# SYNERGID

Organism: Arabidopsis thaliana
Source: PlantGSEA

PO:0000191 synergid

Genes (149):
- ABCA10 (ABC2 homolog 14)
- AGP27 (arabinogalactan protein 27)
- ANNAT8 (annexin 8)
- AOX2 (alternative oxidase 2)
- AT1G01130 (CBL-interacting Serine/Threonine-kinase)
- AT1G11730 (Galactosyltransferase family protein)
- AT1G12160 (Flavin-binding monooxygenase family protein)
- AT1G14240 (GDA1/CD39 nucleoside phosphatase family protein)
- AT1G15530 (Concanavalin A-like lectin protein kinase family protein)
- AT1G15870 (Mitochondrial glycoprotein family protein)
- AT1G20800 (F-box/associated interaction domain protein)
- AT1G26290 (uncharacterized protein)
- AT1G27120 (Galactosyltransferase family protein)
- AT1G27620 (HXXXD-type acyl-transferase family protein)
- AT1G28630 (transcriptional regulator EFH1-like protein)
- AT1G28710 (Nucleotide-diphospho-sugar transferase family protein)
- AT1G31490 (HXXXD-type acyl-transferase family protein)
- AT1G31960 (uncharacterized protein)
- AT1G33850 (Ribosomal protein S19 family protein)
- AT1G42480 (TLR4 regulator/MIR-interacting MSAP protein)
- AT1G43040 (SAUR-like auxin-responsive protein family)
- AT1G47470 (ECA1 gametogenesis family protein (DUF784))
- AT1G48220 (Protein kinase superfamily protein)
- AT1G48960 (Adenine nucleotide alpha hydrolases-like superfamily protein)
- AT1G49560 (Homeodomain-like superfamily protein)
- AT1G50080 (ribonuclease)
- AT1G52790 (2-oxoglutarate (2OG) and Fe(II)-dependent oxygenase superfamily protein)
- AT1G59630 (F-box associated ubiquitination effector family protein)
- AT1G59780 (NB-ARC domain-containing disease resistance protein)
- AT1G69470 (heat shock protein-binding protein)
- AT1G76350 (Plant regulator RWP-RK family protein)
- AT2G04420 (Polynucleotidyl transferase, ribonuclease H-like superfamily protein)
- AT2G14160 (RNA-binding (RRM/RBD/RNP motifs) family protein)
- AT2G16980 (Major facilitator superfamily protein)
- AT2G18320 (F-box associated ubiquitination effector family protein)
- AT2G18920 (uncharacterized protein)
- AT2G20595 (plant thionin family protein)
- AT2G21655 (ECA1 gametogenesis family protein (DUF784))
- AT2G36240 (pentatricopeptide (PPR) repeat-containing protein)
- AT2G41450 (N-acetyltransferase)
- AT3G04410 (NAC (No Apical Meristem) domain transcriptional regulator superfamily protein)
- AT3G05230 (Signal peptidase subunit)
- AT3G09310 (membrane protein insertion efficiency factor)
- AT3G12460 (Polynucleotidyl transferase, ribonuclease H-like superfamily protein)
- AT3G13030 (hAT transposon superfamily protein)
- AT3G17080 (Plant self-incompatibility protein S1 family)
- AT3G18900 (ternary complex factor MIP1 leucine-zipper protein)
- AT3G20680 (plant/protein (DUF1995))
- AT3G21170 (F-box/associated interaction domain protein)
- AT3G21310 (Core-2/I-branching beta-1,6-N-acetylglucosaminyltransferase family protein)
- AT3G26700 (Protein kinase superfamily protein)
- AT3G27640 (Transducin/WD40 repeat-like superfamily protein)
- AT3G46570 (Glycosyl hydrolase superfamily protein)
- AT3G50850 (Putative methyltransferase family protein)
- AT3G52210 (S-adenosyl-L-methionine-dependent methyltransferases superfamily protein)
- AT3G55680 (Plant invertase/pectin methylesterase inhibitor superfamily protein)
- AT3G56610 (prolamin-like protein)
- AT3G56730 (Putative endonuclease or glycosyl hydrolase)
- AT3G57840 (Plant self-incompatibility protein S1 family)
- AT3G57850 (uncharacterized protein)
- AT3G60540 (Preprotein translocase Sec, Sec61-beta subunit protein)
- AT4G07515 (ECA1 gametogenesis family protein (DUF784))
- AT4G08380 (Proline-rich extensin-like family protein)
- AT4G09850 (uncharacterized protein)
- AT4G13630 (zein-binding protein (Protein of unknown function, DUF593))
- AT4G20800 (FAD-binding Berberine family protein)
- AT4G21640 (Subtilase family protein)
- AT4G22110 (GroES-like zinc-binding dehydrogenase family protein)
- AT4G23720 (transmembrane protein, putative (DUF1191))
- AT4G35170 (Late embryogenesis abundant (LEA) hydroxyproline-rich glycoprotein family)
- AT4G35210 (carrier protein (DUF241))
- AT4G36770 (UDP-Glycosyltransferase superfamily protein)
- AT5G07570 (glycine/proline-rich protein)
- AT5G07950 (uncharacterized protein)
- AT5G09630 (LisH/CRA/RING-U-box domains-containing protein)
- AT5G11780 (SNF2 domain protein)
- AT5G11940 (Subtilase family protein)
- AT5G22970 (uncharacterized protein)
- AT5G24316 (proline-rich family protein)
- AT5G25950 (AslB, putative (DUF239))
- AT5G25960 (AslB (DUF239))
- AT5G28550 (separase)
- AT5G37910 (Protein with RING/U-box and TRAF-like domain)
- AT5G40750 (FBD / Leucine Rich Repeat domains containing protein)
- AT5G45910 (GDSL-like Lipase/Acylhydrolase superfamily protein)
- AT5G47380 (electron transporter, putative (Protein of unknown function, DUF547))
- AT5G47635 (Pollen Ole e 1 allergen and extensin family protein)
- AT5G52975 (egg cell-secreted-like protein (DUF1278))
- AT5G53740 (uncharacterized protein)
- AT5G56200 (C2H2 type zinc finger transcription factor family)
- AT5G58450 (Tetratricopeptide repeat (TPR)-like superfamily protein)
- AT5G60150 (uncharacterized protein)
- BGLU32 (beta glucosidase 32)
- CKX2 (cytokinin oxidase 2)
- CNGC13 (cyclic nucleotide-gated channel 13)
- CYP90D1 (cytochrome P450, family 90, subfamily D, polypeptide 1)
- CYP96A8 (cytochrome P450, family 96, subfamily A, polypeptide 8)
- DD11 (downregulated in DIF1 11)
- DD46 (Galactosyltransferase family protein)
- DMS11 (Histidine kinase-, DNA gyrase B-, and HSP90-like ATPase family protein)
- ERO1 (endoplasmic reticulum oxidoreductins 1)
- FAS4 (RNA helicase family protein)
- FER (Malectin/receptor-like protein kinase family protein)
- FRUCT5 (beta-fructofuranosidase 5)
- GA20OX5 (gibberellin 20-oxidase 5)
- GGT1 (glutamate:glyoxylate aminotransferase)
- GolS4 (galactinol synthase 4)
- GolS6 (galactinol synthase 6)
- GulLO1 (D-arabinono-1,4-lactone oxidase family protein)
- HB4 (homeobox-leucine zipper protein 4)
- HOS10 (high response to osmotic stress 10)
- ICK5 (Cyclin-dependent kinase inhibitor family protein)
- KICP-02 (ATP binding microtubule motor family protein)
- LDL2 (LSD1-like2)
- LEA3 (Late embryogenesis abundant 3 (LEA3) family protein)
- LGO (LOSS OF GIANT CELLS FROM ORGANS)
- LOL2 (lsd one like 2)
- LRE (lorelei)
- LURE1.1 (Putative membrane lipoprotein)
- LURE1.2 (Putative membrane lipoprotein)
- LURE1.3 (Putative membrane lipoprotein)
- LURE1.4 (Putative membrane lipoprotein)
- LURE1.5 (Putative membrane lipoprotein)
- MLO7 (Seven transmembrane MLO family protein)
- MYB65 (myb domain protein 65)
- MYB98 (myb domain protein 98)
- NET2B (Kinase interacting (KIP1-like) family protein)
- NF-YA8 (nuclear factor Y, subunit A8)
- OFP14 (ovate family protein 14)
- P4H13 (2-oxoglutarate (2OG) and Fe(II)-dependent oxygenase superfamily protein)
- P58IPK (DnaJ P58IPK-like protein)
- PAP24 (purple acid phosphatase 24)
- PME38 (pectin methylesterase 38)
- PUM25 (pumilio 25)
- PUP15 (purine permease)
- PYL2 (PYR1-like 2)
- QC (glutaminyl cyclase)
- QRT3 (Pectin lyase-like superfamily protein)
- QSOX1 (quiescin-sulfhydryl oxidase 1)
- RALFL14 (ralf-like 14)
- RALFL18 (ralf-like 18)
- RBOHA (respiratory burst oxidase homolog A)
- RHS18 (root hair specific 18)
- RLP47 (receptor like protein 47)
- SUC6 (sucrose-proton symporter 6)
- SWA1 (transducin family protein / WD-40 repeat family protein)
- VTI13 (vesicle transport V-snare 13)
- WRKY74 (WRKY DNA-binding protein 74)
- ZYP1b (Myosin heavy chain-related protein)

Collection: other
